Beta-Catenin and DNA repair pathways
Overview of Wnt/β-Catenin Pathway and DNA Damage/Repair in Cancer. Silvina B. Nadin, et al. Biology (Basel). 2025 Feb;14(2). PMC11851563, F2

β-Catenin and DNA repair pathways. (a) DNA damage response (DDR). (a) DDR involves a signaling cascade from DNA damage sites, which ultimately activates the cell-cycle checkpoints to allow for repair or triggers cell death. ATM detects DNA double-strand breaks (DSBs), and ATR DNA single-strand breaks (SSBs). MRN complex is another important sensor of DNA damage. γH2AX amplifies the DDR signaling. The downstream effectors CHK1 and CHK2 phosphorylate p53, and p53 are important to activate the DNA repair or to initiate apoptosis. The specific participation of β-catenin and GSK3β in DDR is indicated in the figure. (b) Direct repair. This mechanism specializes in correcting the DNA damage induced by alkylating agents. The most frequent lesion is O6-methylguanine (O6-meG), recognized by O6-meG-DNA-methyltransferase (MGMT) and regulated by β-catenin. (c) Base excision repair (BER). BER is the most versatile DNA repair system for maintaining genome stability. The first step consists of the recognition step by specific DNA glycosylases. Two BER pathways are known: short patch-BER and long patch-BER. The DNA glycosylase excises the DNA damage, leaving an AP site (apurinic/apyrimidinic). AP endonuclease incises the AP site creating a nick, the DNA polymerase β replaces the damaged base in the short patch-BER. However, if the lesion consists of 2–11 nucleotides, PCNA and FEN1 endonuclease, which adds to the process known as long patch-BER. The specific participation of β-catenin in DDR is indicated in the figure, particularly with glycosylases. (d) Nucleotide excision repair (NER). NER is a multi-step system that recognizes a wide spectrum of lesions causing important distortions in DNA and involves the action of more than 30 different proteins. The global genome NER (GG-NER) identifies lesions throughout the genome. XPC-HR23B detects the lesion and additional factors such as TFIIH, XPB, and XPD are essential to unwinding the double helix. XPA-RPA, XPG, and XPF-ERCC1 nucleases are needed to initiate the incision 15-24 nucleotides away. Finally, the gap filling is completed by Polδ/ε, RFC, PCNA, LIG1, LIG3/XRCC1. The specific participation of β-catenin, TCF, and GSK3β in NER are indicated in the figure. (e) Mismatch repair (MMR). The heterodimer MSH2-MSH6 detects base–base mismatches and insertion–deletion loops (IDLs). MSH2-MSH3 recognizes larger IDLs. The heterodimer MLH1-PMS2 binds to the recognition complex and initiates the repair with the components EXO1, PCNA, RFC, RPA, Polδ/ε, and LIG1. The dotted lines indicate the participation of β-catenin. (f) Double-strand break repair (DSB repair). DSBs can be repaired by homologous recombination (HR) and non-homologous-end joining (NHEJ). HR acts after replication and begins when the MRN complex (MRE11-NBS1-RAD50) recognizes the DSB. BRCA1 binds to p53, BRCA2, RAD51, and the MRN complex. Resection of the 5′ DNA on either side of the DSB is BRCA1-dependent, resulting in the single-stranded DNA (ssDNA) exposure. BRCA2 localizes RAD51 to ssDNA regions to form a nucleoprotein filament capable of invading and binding homologous sequences. Then, DNA polymerases δ/ε and DNA ligase 1 end the repair of the lesion. The NHEJ system joins the two broken ends without homology. The heterodimer Ku70/Ku80 protects the DNA from exonuclease digestion and DNA-PK (DNA-dependent protein kinase). Artemis preserves the ends. DNA ligation is executed by the DNA ligase 4 (LIG4)-XRCC4 and end processing by DNA polymerase μ (Pol μ) and DNA polymerase λ (Pol λ). The participation of β-catenin, TCF4, and GSK3β is indicated with dotted lines

Possible Homo sapiens genes, matched automatically to the figure's text: CTNNB1, SIAH1, TCF4, ATM, GSK3B, ATR, TDG, MGMT, XPA, HMGB1, CDX2, ERCC1, PCNA, FEN1, XRCC1, LIG3, PARP1, MSH2, MSH6, MSH3, MYBL2, BRCA1, PRMT1, BRCA2, MLH1, PMS2, RAD51, FZD5, EXO1, RUVBL1, PKP2, LIG4, XRCC4
